Curated chemical-gene interactions, Comparative Toxicogenomics Database
Organism: Mus musculus

Interactions in context:
- the compound inhibits the reaction [SLC14A1 protein affects the transport of Urea] (PMID 17506977)
- SLC14A1 protein affects the transport of the compound (PMID 17506977)

Compound: methylurea (MeSH C002352)
